Mechanisms involved in the regulation of macrophage polarization by exosomal ncRNA in AS
Exosomal Non-Coding RNA Mediates Macrophage Polarization: Roles in Cardiovascular Diseases. Hongyun Wang, et al. Biology (Basel). 2023 May;12(5). PMC10215119, F1

Mechanisms involved in the regulation of macrophage polarization by exosomal ncRNA in AS. Exosomes originating from a variety of cells or tissues can target macrophages by transmitting ncRNA and macrophages can polarize into different functional phenotypes. ECs secrete miR-92a-rich exosomes, which can promote macrophage to polarize toward the M1 type by targeting KLF4. With endothelial-specific overexpression of ET-1, the exosomal miR-33 directly targets NR4A. The exosomes isolated from VAT of obese mice can be absorbed by macrophages and promote the production of macrophage foam cells by down-regulating the cholesterol efflux mediated by ABCA1 and ABCG1. It can induce M1 phenotype change and pro-inflammatory cytokines TNF-a and IL-6 secretion in macrophages, accompanied by increased phosphorylation of NF-κB and a decreased cellular level of LXR-α. EVs derived from adipose tissue mesenchymal stem cells can decrease LPS-induced M1 expression by inhibiting JNK and NF-κB pathways, and increase M2 expression by activating the STAT3 pathway. MiR-let7 family is highly enriched in MSC exosomes, which promotes macrophage M2 polarization through HMGA2/NF-κB pathway and inhibits macrophage infiltration in plaques through IGF2BP1/PTEN pathway. MSCs exosomal miR-21a-5p can promote macrophage M2 polarization by targeting KLF6 and suppress macrophage migration by inhibiting the ERK1/2 signaling pathway

Text mining of the figure suggests these Homo sapiens genes: ABCG1, ABCA1, BMP4, STAT3, HMGA2, KLF4, IGF2BP1, PTEN, KLF6
